MNXR197030: UDP-Gal:alpha-D-GlcNAc-diphosphoundecaprenol alpha-1,3-galactosyltransferase

Reaction: UDP + alpha-D-Gal-(1->3)-alpha-D-GlcNAc-di-trans,octa-cis-undecaprenyl diphosphate + H(+) = UDP-alpha-D-galactose + N-acetyl-alpha-D-glucosaminyl-di-trans,octa-cis-undecaprenyl diphosphate
Mass and charge balanced.
Compounds:
- UDP (MNXM1102128; chebi:58223), C9H11N2O12P2, charge -3, SMILES O=C1C=CN([C@@H]2O[C@H](COP(=O)([O-])OP(=O)([O-])[O-])[C@@H](O)[C@H]2O)C(=O)N1
- alpha-D-Gal-(1->3)-alpha-D-GlcNAc-di-trans,octa-cis-undecaprenyl diphosphate (MNXM1368527; chebi:133491), C69H113NO17P2, charge -2, SMILES CC(=O)N[C@H]1[C@@H](OP(=O)([O-])OP(=O)([O-])OC/C=C(/C)CC/C=C(/C)CC/C=C(/C)CC/C=C(/C)CC/C=C(/C)CC/C=C(/C)CC/C=C(/C)CC/C=C(/C)CC/C=C(\C)CC/C=C(\C)CCC=C(C)C)O[C@H](CO)[C@@H](O)[C@@H]1O[C@H]1O[C@H](CO)[C@H](O)[C@H](O)[C@H]1O
- H(+) (MNXM1; mnx:PROTON), H, charge 1, SMILES [H+]
- UDP-alpha-D-galactose (MNXM1104754; chebi:66914), C15H22N2O17P2, charge -2, SMILES O=C1C=CN([C@@H]2O[C@H](COP(=O)([O-])OP(=O)([O-])O[C@H]3O[C@H](CO)[C@H](O)[C@H](O)[C@H]3O)[C@@H](O)[C@H]2O)C(=O)N1
- N-acetyl-alpha-D-glucosaminyl-di-trans,octa-cis-undecaprenyl diphosphate (MNXM1363754; chebi:62959), C63H103NO12P2, charge -2, SMILES CC(=O)N[C@H]1[C@@H](OP(=O)([O-])OP(=O)([O-])OC/C=C(/C)CC/C=C(/C)CC/C=C(/C)CC/C=C(/C)CC/C=C(/C)CC/C=C(/C)CC/C=C(/C)CC/C=C(/C)CC/C=C(\C)CC/C=C(\C)CCC=C(C)C)O[C@H](CO)[C@@H](O)[C@@H]1O
EC numbers: 2.4.1.343 (UDP-Gal:alpha-D-GlcNAc-diphosphoundecaprenol alpha-1,3-galactosyltransferase)

The same reaction in each source database:
- MetaCyc RXN-18119: UDP-alpha-D-galactose + alpha-D-GlcNAc-PP-Und => alpha-D-Gal-(1->3)-alpha-D-GlcNAc-PP-Und + UDP + H+
- Rhea 50620: N-acetyl-alpha-D-glucosaminyl-di-trans,octa-cis-undecaprenyl diphosphate + UDP-alpha-D-galactose = alpha-D-Gal-(1->3)-alpha-D-GlcNAc-di-trans,octa-cis-undecaprenyl diphosphate + UDP + H(+)
- ModelSEED rxn44076: Undecaprenyl diphospho N-acetyl-glucosamine + UDP-D-galactopyranose = UDP + alpha-D-Gal-(1->3)-alpha-D-GlcNAc-diphospho-ditrans,octacis-undecaprenol
